# 2-Arachidonyl Glycerol ether
Organism: Homo sapiens

Receptors in cell-cell communication lists:
1. ACKR3 (Atypical chemokine receptor 3): listed by MetaLinksDB; metabolite binding; score 205
2. ADORA1 (Adenosine receptor A1): listed by MetaLinksDB; metabolite binding; score 205
3. ADORA2A (Adenosine receptor A2a): listed by MetaLinksDB; metabolite binding; score 205
4. ADORA2B (Adenosine receptor A2b): listed by MetaLinksDB; metabolite binding; score 205
5. ADRA1A (Alpha-1A adrenergic receptor): listed by MetaLinksDB; metabolite binding; score 205
6. ADRA1B (Alpha-1B adrenergic receptor): listed by MetaLinksDB; metabolite binding; score 205
7. ADRA1D (Alpha-1D adrenergic receptor): listed by MetaLinksDB; metabolite binding; score 205
8. ADRA2A (Alpha-2A adrenergic receptor): listed by MetaLinksDB; metabolite binding; score 205
9. ADRA2C (Alpha-2C adrenergic receptor): listed by MetaLinksDB; metabolite binding; score 205
10. ADRB1 (Beta-1 adrenergic receptor): listed by MetaLinksDB; metabolite binding; score 205
11. ADRB2 (Beta-2 adrenergic receptor): listed by MetaLinksDB; metabolite binding; score 205
12. ADRB3 (Beta-3 adrenergic receptor): listed by MetaLinksDB; metabolite binding; score 205
13. AGTR1 (Type-1 angiotensin II receptor): listed by MetaLinksDB; metabolite binding; score 205
14. AGTR2 (Type-2 angiotensin II receptor): listed by MetaLinksDB; metabolite binding; score 205
15. APLNR (Apelin receptor): listed by MetaLinksDB; metabolite binding; score 205
16. AVPR1A (Vasopressin V1a receptor): listed by MetaLinksDB; metabolite binding; score 205
17. AVPR1B (Vasopressin V1b receptor): listed by MetaLinksDB; metabolite binding; score 205
18. AVPR2 (Vasopressin V2 receptor): listed by MetaLinksDB; metabolite binding; score 205
19. BDKRB1 (B1 bradykinin receptor): listed by MetaLinksDB; metabolite binding; score 205
20. BRS3 (Bombesin receptor subtype-3): listed by MetaLinksDB; metabolite binding; score 205
21. CCKAR (Cholecystokinin receptor type A): listed by MetaLinksDB; metabolite binding; score 205
22. CCKBR (Gastrin/cholecystokinin type B receptor): listed by MetaLinksDB; metabolite binding; score 205
23. CCR1 (C-C chemokine receptor type 1): listed by MetaLinksDB; metabolite binding; score 205
24. CCR3 (C-C chemokine receptor type 3): listed by MetaLinksDB; metabolite binding; score 205
25. CCR4 (C-C chemokine receptor type 4): listed by MetaLinksDB; metabolite binding; score 205
26. CCR5 (C-C chemokine receptor type 5): listed by MetaLinksDB; metabolite binding; score 205
27. CCR9 (C-C chemokine receptor type 9): listed by MetaLinksDB; metabolite binding; score 205
28. CNR1 (Cannabinoid receptor 1): listed by MetaLinksDB; metabolite binding; score 941; score 965
29. CNR2 (Cannabinoid receptor 2): listed by MetaLinksDB; metabolite binding; score 484; score 601
30. CXCR4 (C-X-C chemokine receptor type 4): listed by MetaLinksDB; metabolite binding; score 205
31. CXCR6 (C-X-C chemokine receptor type 6): listed by MetaLinksDB; metabolite binding; score 205
32. DRD2 (Dopamine receptor D2): listed by MetaLinksDB; metabolite binding; score 205
33. DRD3 (Dopamine receptor D3): listed by MetaLinksDB; metabolite binding; score 205
34. DRD4 (Dopamine receptor D4): listed by MetaLinksDB; metabolite binding; score 289
35. DRD5 (Dopamine receptor D5): listed by MetaLinksDB; metabolite binding; score 205
36. EDNRA (Endothelin-1 receptor): listed by MetaLinksDB; metabolite binding; score 205
37. EDNRB (Endothelin receptor type B): listed by MetaLinksDB; metabolite binding; score 205
38. FFAR4 (Free fatty acid receptor 4): listed by MetaLinksDB; metabolite binding; score 205
39. GALR1 (Galanin receptor type 1): listed by MetaLinksDB; metabolite binding; score 205
40. GALR2 (Galanin receptor type 2): listed by MetaLinksDB; metabolite binding; score 205
41. GALR3 (Galanin receptor type 3): listed by MetaLinksDB; metabolite binding; score 281; score 270
42. GHSR (Growth hormone secretagogue receptor type 1): listed by MetaLinksDB; metabolite binding; score 341; score 340
43. GNRHR (Gonadotropin-releasing hormone receptor): listed by MetaLinksDB; metabolite binding; score 205
44. GPR119 (Glucose-dependent insulinotropic receptor): listed by MetaLinksDB; metabolite binding; score 280; score 294
45. GPR12 (G protein-coupled receptor 12): listed by MetaLinksDB; metabolite binding; score 205
46. GPR135 (G protein-coupled receptor 135): listed by MetaLinksDB; metabolite binding; score 279; score 268
47. GPR139 (Probable G protein-coupled receptor 139): listed by MetaLinksDB; metabolite binding; score 205
48. GPR142 (G protein-coupled receptor 142): listed by MetaLinksDB; metabolite binding; score 277; score 270
49. GPR148 (Probable G protein-coupled receptor 148): listed by MetaLinksDB; metabolite binding; score 205
50. GPR150 (Probable G protein-coupled receptor 150): listed by MetaLinksDB; metabolite binding; score 272; score 287
51. GPR151 (G protein-coupled receptor 151): listed by MetaLinksDB; metabolite binding; score 205
52. GPR173 (Probable G protein-coupled receptor 173): listed by MetaLinksDB; metabolite binding; score 266; score 269
53. GPR176 (G protein-coupled receptor 176): listed by MetaLinksDB; metabolite binding; score 263; score 205
54. GPR19 (Probable G protein-coupled receptor 19): listed by MetaLinksDB; metabolite binding; score 205
55. GPR22 (G protein-coupled receptor 22): listed by MetaLinksDB; metabolite binding; score 276; score 266
56. GPR26 (G protein-coupled receptor 26): listed by MetaLinksDB; metabolite binding; score 205
57. GPR27 (Probable G protein-coupled receptor 27): listed by MetaLinksDB; metabolite binding; score 266; score 205
58. GPR3 (G protein-coupled receptor 3): listed by MetaLinksDB; metabolite binding; score 205
59. GPR37 (Prosaposin receptor GPR37): listed by MetaLinksDB; metabolite binding; score 205
60. GPR37L1 (G protein-coupled receptor 37-like 1): listed by MetaLinksDB; metabolite binding; score 205
61. GPR39 (G protein-coupled receptor 39): listed by MetaLinksDB; metabolite binding; score 205
62. GPR45 (Probable G protein-coupled receptor 45): listed by MetaLinksDB; metabolite binding; score 205
63. GPR52 (G protein-coupled receptor 52): listed by MetaLinksDB; metabolite binding; score 263; score 205
64. GPR55 (G protein-coupled receptor 55): listed by MetaLinksDB; metabolite activation
65. GPR6 (G protein-coupled receptor 6): listed by MetaLinksDB; metabolite binding; score 205
66. GPR61 (G protein-coupled receptor 61): listed by MetaLinksDB; metabolite binding; score 310; score 304
67. GPR62 (G protein-coupled receptor 62): listed by MetaLinksDB; metabolite binding; score 205
68. GPR63 (Probable G protein-coupled receptor 63): listed by MetaLinksDB; metabolite binding; score 267; score 205
69. GPR65 (G protein-coupled receptor 65): listed by MetaLinksDB; metabolite binding; score 205
70. GPR78 (G protein-coupled receptor 78): listed by MetaLinksDB; metabolite binding; score 205
71. GPR83 (G protein-coupled receptor 83): listed by MetaLinksDB; metabolite binding; score 205
72. GPR84 (G protein-coupled receptor 84): listed by MetaLinksDB; metabolite binding; score 205
73. GPR85 (Probable G protein-coupled receptor 85): listed by MetaLinksDB; metabolite binding; score 268; score 205
74. GPR88 (G protein-coupled receptor 88): listed by MetaLinksDB; metabolite binding; score 265; score 205
75. GRPR (Gastrin-releasing peptide receptor): listed by MetaLinksDB; metabolite binding; score 205
76. HCRTR1 (Orexin/Hypocretin receptor type 1): listed by MetaLinksDB; metabolite binding; score 205
77. HCRTR2 (Orexin receptor type 2): listed by MetaLinksDB; metabolite binding; score 205
78. HRH2 (Histamine H2 receptor): listed by MetaLinksDB; metabolite binding; score 205
79. HRH3 (Histamine H3 receptor): listed by MetaLinksDB; metabolite binding; score 205
80. HRH4 (Histamine H4 receptor): listed by MetaLinksDB; metabolite binding; score 205
81. HTR1A (5-hydroxytryptamine receptor 1A): listed by MetaLinksDB; metabolite binding; score 205
82. HTR1B (5-hydroxytryptamine receptor 1B): listed by MetaLinksDB; metabolite binding; score 205
83. HTR1E (5-hydroxytryptamine receptor 1E): listed by MetaLinksDB; metabolite binding; score 205
84. HTR1F (5-hydroxytryptamine receptor 1F): listed by MetaLinksDB; metabolite binding; score 205
85. HTR2B (5-hydroxytryptamine receptor 2B): listed by MetaLinksDB; metabolite binding; score 205
86. HTR2C (5-hydroxytryptamine receptor 2C): listed by MetaLinksDB; metabolite binding; score 205
87. HTR4 (5-hydroxytryptamine receptor 4): listed by MetaLinksDB; metabolite binding; score 205
88. HTR5A (5-hydroxytryptamine receptor 5A): listed by MetaLinksDB; metabolite binding; score 205
89. HTR6 (5-hydroxytryptamine receptor 6): listed by MetaLinksDB; metabolite binding; score 205
90. HTR7 (5-hydroxytryptamine receptor 7): listed by MetaLinksDB; metabolite binding; score 205
91. KISS1R (KiSS-1 receptor): listed by MetaLinksDB; metabolite binding; score 205
92. LPAR1 (Lysophosphatidic acid receptor 1): listed by MetaLinksDB; metabolite binding; score 205
93. LPAR2 (Lysophosphatidic acid receptor 2): listed by MetaLinksDB; metabolite binding; score 205
94. LPAR3 (Lysophosphatidic acid receptor 3): listed by MetaLinksDB; metabolite binding; score 205
95. LTB4R (Leukotriene B4 receptor 1): listed by MetaLinksDB; metabolite binding; score 205
96. LTB4R2 (Leukotriene B4 receptor 2): listed by MetaLinksDB; metabolite binding; score 205
97. MC1R (Melanocyte-stimulating hormone receptor): listed by MetaLinksDB; metabolite binding; score 205
98. MC2R (Adrenocorticotropic hormone receptor): listed by MetaLinksDB; metabolite binding; score 205
99. MC3R (Melanocortin receptor 3): listed by MetaLinksDB; metabolite binding; score 205
100. MC4R (Melanocortin receptor 4): listed by MetaLinksDB; metabolite binding; score 205
101. MC5R (Melanocortin receptor 5): listed by MetaLinksDB; metabolite binding; score 205
102. MCHR1 (Melanin-concentrating hormone receptor 1): listed by MetaLinksDB; metabolite binding; score 205
103. MCHR2 (Melanin-concentrating hormone receptor 2): listed by MetaLinksDB; metabolite binding; score 205
104. MLNR (Motilin receptor): listed by MetaLinksDB; metabolite binding; score 205
105. NMBR (Neuromedin-B receptor): listed by MetaLinksDB; metabolite binding; score 205
106. NMUR1 (Neuromedin-U receptor 1): listed by MetaLinksDB; metabolite binding; score 205
107. NMUR2 (Neuromedin-U receptor 2): listed by MetaLinksDB; metabolite binding; score 205
108. NPBWR2 (Neuropeptides B/W receptor type 2): listed by MetaLinksDB; metabolite binding; score 205
109. NPFFR1 (Neuropeptide FF receptor 1): listed by MetaLinksDB; metabolite binding; score 205
110. NPFFR2 (Neuropeptide FF receptor 2): listed by MetaLinksDB; metabolite binding; score 205
111. NPSR1 (Neuropeptide S receptor): listed by MetaLinksDB; metabolite binding; score 205
112. NPY1R (Neuropeptide Y receptor type 1): listed by MetaLinksDB; metabolite binding; score 205
113. NPY2R (Neuropeptide Y receptor type 2): listed by MetaLinksDB; metabolite binding; score 205
114. NPY4R (Neuropeptide Y receptor type 4): listed by MetaLinksDB; metabolite binding; score 205
115. NPY5R (Neuropeptide Y receptor type 5): listed by MetaLinksDB; metabolite binding; score 205
116. NTSR1 (Neurotensin receptor type 1): listed by MetaLinksDB; metabolite binding; score 205
117. NTSR2 (Neurotensin receptor type 2): listed by MetaLinksDB; metabolite binding; score 205
118. OPN1LW (Long-wave-sensitive opsin 1): listed by MetaLinksDB; metabolite binding; score 205
119. OPN1SW (Short-wave-sensitive opsin 1): listed by MetaLinksDB; metabolite binding; score 205
120. OPN3 (Opsin-3): listed by MetaLinksDB; metabolite binding; score 205
121. OPN4 (Melanopsin): listed by MetaLinksDB; metabolite binding; score 205
122. OPN5 (Opsin-5): listed by MetaLinksDB; metabolite binding; score 205
123. OPRD1 (Delta-type opioid receptor): listed by MetaLinksDB; metabolite binding; score 205
124. OPRK1 (Kappa-type opioid receptor): listed by MetaLinksDB; metabolite binding; score 205
125. OPRL1 (Nociceptin receptor): listed by MetaLinksDB; metabolite binding; score 205
126. OPRM1 (Mu-type opioid receptor): listed by MetaLinksDB; metabolite binding; score 205
127. OXTR (Oxytocin receptor): listed by MetaLinksDB; metabolite binding; score 205
128. PRLHR (Prolactin-releasing peptide receptor): listed by MetaLinksDB; metabolite binding; score 205
129. PROKR1 (Prokineticin receptor 1): listed by MetaLinksDB; metabolite binding; score 205
130. PROKR2 (Prokineticin receptor 2): listed by MetaLinksDB; metabolite binding; score 205
131. PTGDR (Prostaglandin D2 receptor): listed by MetaLinksDB; metabolite binding; score 205
132. PTGER1 (Prostaglandin E2 receptor EP1 subtype): listed by MetaLinksDB; metabolite binding; score 205
133. PTGER2 (Prostaglandin E2 receptor EP2 subtype): listed by MetaLinksDB; metabolite binding; score 205
134. PTGER3 (Prostaglandin E2 receptor EP3 subtype): listed by MetaLinksDB; metabolite binding; score 205
135. PTGER4 (Prostaglandin E2 receptor EP4 subtype): listed by MetaLinksDB; metabolite binding; score 205
136. PTGFR (Prostaglandin F2-alpha receptor): listed by MetaLinksDB; metabolite binding; score 205
137. PTGIR (Prostacyclin receptor): listed by MetaLinksDB; metabolite binding; score 205
138. QRFPR (Pyroglutamylated RF-amide peptide receptor): listed by MetaLinksDB; metabolite binding; score 275; score 263
139. RHO (Rhodopsin): listed by MetaLinksDB; metabolite binding; score 205
140. RXFP3 (Relaxin-3 receptor 1): listed by MetaLinksDB; metabolite binding; score 205
141. RXFP4 (Relaxin-3 receptor 2): listed by MetaLinksDB; metabolite binding; score 281; score 271
142. SSTR1 (Somatostatin receptor type 1): listed by MetaLinksDB; metabolite binding; score 205
143. SSTR2 (Somatostatin receptor type 2): listed by MetaLinksDB; metabolite binding; score 205
144. SSTR4 (Somatostatin receptor type 4): listed by MetaLinksDB; metabolite binding; score 205
145. SSTR5 (Somatostatin receptor type 5): listed by MetaLinksDB; metabolite binding; score 205
146. TAAR1 (Trace amine-associated receptor 1): listed by MetaLinksDB; metabolite binding; score 205
147. TAAR2 (Trace amine-associated receptor 2): listed by MetaLinksDB; metabolite binding; score 270; score 205
148. TAAR5 (Trace amine-associated receptor 5): listed by MetaLinksDB; metabolite binding; score 205
149. TAAR6 (Trace amine-associated receptor 6): listed by MetaLinksDB; metabolite binding; score 205
150. TAAR8 (Trace amine-associated receptor 8): listed by MetaLinksDB; metabolite binding; score 205
151. TBXA2R (Thromboxane A2 receptor): listed by MetaLinksDB; metabolite binding; score 205
152. TRHR (Thyrotropin-releasing hormone receptor): listed by MetaLinksDB; metabolite binding; score 205
153. UTS2R (Urotensin-2 receptor): listed by MetaLinksDB; metabolite binding; score 205